N-nitrosodiethanolamine
Homo sapiens, Comparative Toxicogenomics Database, MeSH C014129

Interactions in context:
- CYP2E1 protein results in increased metabolism of N-nitrosodiethanolamine (PMID 18616954)
